Alternate Carbon source in Shigella flexneri 2002017
Subsystem of iSFxv_1172, a genome-scale metabolic model of Shigella flexneri 2002017. It holds 4 reactions and 6 genes.

1. D Galactosamine transport via PEPPyr  periplasm (GALAMPTSpp)
   D Galactosamine [periplasm] + Phosphoenolpyruvate [cytosol] → D Galactosamine 6 phosphate [cytosol] + Pyruvate [cytosol]
   Genes: SFxv_3481 and agaB and agaC and agaD

2. N Acetyl D Galactosamine 6 phosphate isomerase (GALAM6PISO), EC 5.3.1.-
   D Galactosamine 6 phosphate + H2O → Ammonium + D-Tagatose 6-phosphate  (cytosol)
   Genes: agaI

3. Raffinose hydrolase (RAFHpp), EC 3.2.1.26
   H2O + Raffinose → D-Fructose + Melibiose  (periplasm)
   Genes: SFxv_2675

4. D Galactosamine 6 phosphate isomerase (ACGAL6PISO)
   N Acetyl D galactosamine 6 phosphate + H2O → D Galactosamine 6 phosphate + Ammonium  (cytosol)
   Genes: agaI